RHEA:45792: [ribosomal protein S23]-L-proline + 2-oxoglutarate + O2 = [ribosomal protein S23]-trans-3-hydroxy-L-proline + succinate + CO2

Left side:
- [ribosomal protein S23]-L-proline: GENERIC:11355; reactive part L-proline residue (CHEBI:50342)
- 2-oxoglutarate [2-oxoglutarate(2−)]: CHEBI:16810; formula C5H4O5, charge -2; SMILES O=C([O-])CCC(=O)C(=O)[O-]
- O2 [dioxygen]: CHEBI:15379; formula O2, charge 0; SMILES O=O
Right side:
- [ribosomal protein S23]-trans-3-hydroxy-L-proline: GENERIC:11356; reactive part trans-3-hydroxy-L-proline residue (CHEBI:85428)
- succinate [succinate(2−)]: CHEBI:30031; formula C4H4O4, charge -2; SMILES O=C([O-])CCC(=O)[O-]
- CO2 [carbon dioxide]: CHEBI:16526; formula CO2, charge 0; SMILES O=C=O
Reaction SMILES (left to right): *C(=O)[C@@H]1CCCN1*.O=C([O-])CCC(=O)C(=O)[O-].O=O>>*C(=O)[C@@H]1[C@@H](O)CCN1*.O=C([O-])CCC(=O)[O-].O=C=O
Status: approved, chemically balanced.

Literature: PMID:24550462
